Major facilitator superfamily, Organophosphate:Pi antiporter (OPA) (TC 2.A.1.4)
Organism: Homo sapiens
Source: UniProt family, family

Members (4):
1. SLC37A1, SLC37A2, SLC37A3, SLC37A4